Caption: A schematic illustration for the phosphorylation events through cAMP signaling mechanisms. Shear stress in blood flow could be sensed via Piezo1 and GPCRs that trigger cAMP signaling or crosstalk between signaling pathways. Closed lines show an inhibition and black arrows represent a phosphorylation event. GPCR: G protein-coupled receptors, PDE: Phosphodiesterase, PKC: Protein kinase C.
Paper: Proteomic Analysis of the Role of the Adenylyl Cyclase–cAMP Pathway in Red Blood Cell Mechanical Responses. Elif Ugurel, et al. Cells. 2022 Apr;11(7):1250. PMC8997765, F6
Pathway figure: Proteomic Analysis of the Role of the Adenylyl Cyclase–cAMP Pathway in Red Blood Cell Mechanical Responses
